RHEA:14109: pyrroline-5-carboxylate reductase

Enzyme classification: EC 1.5.1.2, pyrroline-5-carboxylate reductase
Equation: L-proline + NADP(+) = (S)-1-pyrroline-5-carboxylate + NADPH + 2 H(+)
Left side:
- L-proline [L-proline zwitterion]: CHEBI:60039; formula C5H9NO2, charge 0; SMILES O=C([O-])[C@@H]1CCC[NH2+]1
- NADP(+) [NADP(3−)]: CHEBI:58349; formula C21H25N7O17P3, charge -3; SMILES NC(=O)c1ccc[n+]([C@@H]2O[C@H](COP(=O)([O-])OP(=O)([O-])OC[C@H]3O[C@@H](n4cnc5c(N)ncnc54)[C@H](OP(=O)([O-])[O-])[C@@H]3O)[C@@H](O)[C@H]2O)c1
Right side:
- (S)-1-pyrroline-5-carboxylate: CHEBI:17388; formula C5H6NO2, charge -1; SMILES O=C([O-])[C@@H]1CCC=N1
- NADPH [NADPH(4−)]: CHEBI:57783; formula C21H26N7O17P3, charge -4; SMILES NC(=O)C1=CN([C@@H]2O[C@H](COP(=O)([O-])OP(=O)([O-])OC[C@H]3O[C@@H](n4cnc5c(N)ncnc54)[C@H](OP(=O)([O-])[O-])[C@@H]3O)[C@@H](O)[C@H]2O)C=CC1
- 2 x H(+) [hydron]: CHEBI:15378; formula H, charge 1; SMILES [H+]
Reaction SMILES (left to right): O=C([O-])[C@@H]1CCC[NH2+]1.NC(=O)C1=CC=C[N+]([C@@H]2O[C@H](COP(=O)([O-])OP(=O)([O-])OC[C@H]3O[C@@H](N4C=NC5=C4N=CN=C5N)[C@H](OP(=O)([O-])[O-])[C@@H]3O)[C@@H](O)[C@H]2O)=C1>>[H][C@@]1(C(=O)[O-])CCC=N1.NC(=O)C1=CN([C@@H]2O[C@H](COP(=O)([O-])OP(=O)([O-])OC[C@H]3O[C@@H](N4C=NC5=C4N=CN=C5N)[C@H](OP(=O)([O-])[O-])[C@@H]3O)[C@@H](O)[C@H]2O)C=CC1.[H+].[H+]
Status: approved, chemically balanced.
Gene Ontology function: GO:0004735 pyrroline-5-carboxylate reductase activity
Cross-references: EcoCyc PYRROLINECARBREDUCT-RXN; MetaCyc PYRROLINECARBREDUCT-RXN; Reactome R-HSA-6783939.4; Reactome R-HSA-6783955.5; KEGG R01251

Enzymes curated in Swiss-Prot (63 proteins, 51 organisms):
- Escherichia coli (strain K12): proC, Pyrroline-5-carboxylate reductase (P0A9L8; experimental; PMID:12133, PMID:6296787)
- Homo sapiens (Human): PYCR1, Pyrroline-5-carboxylate reductase 1, mitochondrial (P32322; physiological direction right-to-left; experimental; PMID:16730026, PMID:23024808, PMID:28258219); PYCR3, Pyrroline-5-carboxylate reductase 3 (Q53H96; physiological direction right-to-left; experimental; PMID:23024808, PMID:36414121); PYCR2, Pyrroline-5-carboxylate reductase 2 (Q96C36; physiological direction right-to-left; experimental; PMID:23024808, PMID:2722838, PMID:6894153)
- Kluyveromyces lactis (strain ATCC 8585 / CBS 2359 / DSM 70799 / NBRC 1267 / NRRL Y-1140 / WM37) (Yeast) (Candida sphaerica): PRO3, Pyrroline-5-carboxylate reductase (Q6CR99; experimental; PMID:24912400)
- Pseudomonas aeruginosa (strain ATCC 15692 / DSM 22644 / CIP 104116 / JCM 14847 / LMG 12228 / 1C / PRS 101 / PAO1): proC, Pyrroline-5-carboxylate reductase (P22008; experimental; PMID:2107123)
- Treponema pallidum (strain DSM 117211 / Nichols): proC, Pyrroline-5-carboxylate reductase (P27771; experimental; PMID:2188947)
- Actinidia chinensis var. chinensis (Chinese soft-hair kiwi): CEY00_Acc23110, Pyrroline-5-carboxylate reductase (O04016)
- Aquifex aeolicus (strain VF5): proC, Pyrroline-5-carboxylate reductase (O66553; by sequence model)
- Arabidopsis thaliana (Mouse-ear cress): PROC1, Pyrroline-5-carboxylate reductase (P54904)
- Bacillus spizizenii (strain ATCC 23059 / NRRL B-14472 / W23) (Bacillus subtilis subsp. spizizenii): proH, Pyrroline-5-carboxylate reductase 1 (E0TY11; by sequence model)
- Bacillus subtilis (strain 168): proH, Pyrroline-5-carboxylate reductase 1 (P0CI77; by sequence model); proI, Pyrroline-5-carboxylate reductase 2 (P54552; by sequence model); proG, Pyrroline-5-carboxylate reductase 3 (Q00777)
- Bos taurus (Bovine): PYCR2, Pyrroline-5-carboxylate reductase 2 (Q17QJ7; physiological direction right-to-left; by similarity); PYCR3, Pyrroline-5-carboxylate reductase 3 (Q58D08; physiological direction right-to-left; by similarity); PYCR1, Pyrroline-5-carboxylate reductase 1, mitochondrial (Q58DT4; physiological direction right-to-left; by similarity)
- Caenorhabditis elegans: pycr-4, Putative pyrroline-5-carboxylate reductase 4 (Q20848)
- Corynebacterium glutamicum (strain ATCC 13032 / DSM 20300 / JCM 1318 / BCRC 11384 / CCUG 27702 / LMG 3730 / NBRC 12168 / NCIMB 10025 / NRRL B-2784 / 534): proC, Pyrroline-5-carboxylate reductase (P0C1E4; by sequence model)
- Corynebacterium melassecola: proC, Pyrroline-5-carboxylate reductase (P0C1E5; by sequence model)
- Danio rerio (Zebrafish) (Brachydanio rerio): pycr3, Pyrroline-5-carboxylate reductase 3 (Q5SPD7; physiological direction right-to-left; by similarity)
- Dictyostelium discoideum (Social amoeba): pycr1, Pyrroline-5-carboxylate reductase 1 (Q54IL7); pycr2, Pyrroline-5-carboxylate reductase 2 (Q55E34)
- Glycine max (Soybean) (Glycine hispida): Pyrroline-5-carboxylate reductase (P17817)
- Haemophilus influenzae (strain ATCC 51907 / DSM 11121 / KW20 / Rd): proC, Pyrroline-5-carboxylate reductase (P43869; by sequence model)
- Helicobacter pylori (strain ATCC 700392 / 26695) (Campylobacter pylori): proC, Pyrroline-5-carboxylate reductase (O25773; by sequence model)
- Helicobacter pylori (strain J99 / ATCC 700824) (Campylobacter pylori J99): proC, Pyrroline-5-carboxylate reductase (Q9ZK56; by sequence model)
- Lophium arboricola (Zalerion arboricola): P5CR, Pyrroline-5-carboxylate reductase (Q12740)
- Macaca fascicularis (Crab-eating macaque) (Cynomolgus monkey): PYCR3, Pyrroline-5-carboxylate reductase 3 (Q4R531; physiological direction right-to-left; by similarity); PYCR2, Pyrroline-5-carboxylate reductase 2 (Q4R6W7; physiological direction right-to-left; by similarity)
- Methanobrevibacter smithii: proC, Pyrroline-5-carboxylate reductase (P22350)
- Methanosarcina acetivorans (strain ATCC 35395 / DSM 2834 / JCM 12185 / C2A): proC, Pyrroline-5-carboxylate reductase (Q9HH99; by sequence model)
- Mus musculus (Mouse): Pycr2, Pyrroline-5-carboxylate reductase 2 (Q922Q4; physiological direction right-to-left; by similarity); Pycr1, Pyrroline-5-carboxylate reductase 1, mitochondrial (Q922W5; physiological direction right-to-left; by similarity); Pycr3, Pyrroline-5-carboxylate reductase 3 (Q9DCC4; physiological direction right-to-left; by similarity)
- Mycobacterium leprae (strain TN): proC, Pyrroline-5-carboxylate reductase (P46725; by sequence model)
- Mycobacterium tuberculosis (strain ATCC 25618 / H37Rv): proC, Pyrroline-5-carboxylate reductase (P9WHU7; by sequence model)
- Mycobacterium tuberculosis (strain CDC 1551 / Oshkosh): proC, Pyrroline-5-carboxylate reductase (P9WHU6; by sequence model)
- Neurospora crassa (strain ATCC 24698 / 74-OR23-1A / CBS 708.71 / DSM 1257 / FGSC 987): pro-1, Pyrroline-5-carboxylate reductase (Q12641)
- Pasteurella multocida (strain Pm70): proC, Pyrroline-5-carboxylate reductase (Q9CPE8; by sequence model)
- Penicillium fellutanum: phqD, Pyrroline-5-carboxylate reductase (L0E163; curator inference; PMID:23213353)
- Pisum sativum (Garden pea) (Lathyrus oleraceus): PROC, Pyrroline-5-carboxylate reductase (Q04708)
- Pongo abelii (Sumatran orangutan) (Pongo pygmaeus abelii): PYCR1, Pyrroline-5-carboxylate reductase 1, mitochondrial (Q5R9X6; physiological direction right-to-left; by similarity); PYCR2, Pyrroline-5-carboxylate reductase 2 (Q5RAQ3; physiological direction right-to-left; by similarity)
- Rattus norvegicus (Rat): Pycr3, Pyrroline-5-carboxylate reductase 3 (Q5PQJ6; physiological direction right-to-left; by similarity); Pycr2, Pyrroline-5-carboxylate reductase 2 (Q6AY23; physiological direction right-to-left; by similarity)
- Saccharomyces cerevisiae (strain ATCC 204508 / S288c) (Baker's yeast): PRO3, Pyrroline-5-carboxylate reductase (P32263; physiological direction right-to-left; curator inference; PMID:1592829)
- Schizosaccharomyces pombe (strain 972 / ATCC 24843) (Fission yeast): pro3, Pyrroline-5-carboxylate reductase (Q9P7Y7)
- Shigella flexneri: proC, Pyrroline-5-carboxylate reductase (P0A9L9; by sequence model)
- Staphylococcus aureus (strain COL): proC, Pyrroline-5-carboxylate reductase (Q5HFR9; by sequence model)
- Staphylococcus aureus (strain MRSA252): proC, Pyrroline-5-carboxylate reductase (Q6GGJ5; by sequence model)
- Staphylococcus aureus (strain MSSA476): proC, Pyrroline-5-carboxylate reductase (Q6G961; by sequence model)
- Staphylococcus aureus (strain MW2): proC, Pyrroline-5-carboxylate reductase (Q7A0U1; by sequence model)
- Staphylococcus aureus (strain Mu50 / ATCC 700699): proC, Pyrroline-5-carboxylate reductase (Q99TZ0; by sequence model)
- Staphylococcus aureus (strain N315): proC, Pyrroline-5-carboxylate reductase (Q7A5G8; by sequence model)
- Staphylococcus epidermidis (strain ATCC 12228 / FDA PCI 1200): proC, Pyrroline-5-carboxylate reductase (Q8CP51; by sequence model)
- Staphylococcus epidermidis (strain ATCC 35984 / DSM 28319 / BCRC 17069 / CCUG 31568 / BM 3577 / RP62A): proC, Pyrroline-5-carboxylate reductase (Q5HP48; by sequence model)
- Staphylococcus haemolyticus (strain JCSC1435): proC, Pyrroline-5-carboxylate reductase (Q4L6K3; by sequence model)
- Staphylococcus saprophyticus subsp. saprophyticus (strain ATCC 15305 / DSM 20229 / NCIMB 8711 / NCTC 7292 / S-41): proC, Pyrroline-5-carboxylate reductase (Q49XV0; by sequence model)
- Synechocystis sp. (strain ATCC 27184 / PCC 6803 / Kazusa): proC, Pyrroline-5-carboxylate reductase (P74572; by sequence model)
- Thermus thermophilus (strain ATCC BAA-163 / DSM 7039 / HB27): proC, Pyrroline-5-carboxylate reductase (P54893; by sequence model)
- Vibrio alginolyticus: proC, Pyrroline-5-carboxylate reductase (P52053; by sequence model)
- Xenopus laevis (African clawed frog): pycr3, Pyrroline-5-carboxylate reductase 3 (A1L2Q8; physiological direction right-to-left; by similarity)

Literature: PMID:2722838, PMID:6296787, PMID:23024808, PMID:12133, PMID:2188947, PMID:6894153, PMID:34003320, PMID:16730026, PMID:36414121
